# CGGBP1 (CGG triplet repeat binding protein 1)

Organism: Homo sapiens
Source: CollecTRI
Content: signed transcription factor to target gene interactions collected from curated and text-mined resources

Repressed targets (1):
- FMR1 (fragile X messenger ribonucleoprotein 1): GOA, IntAct; PMID 10692448
